enabled by lum Drer
Organism: Danio rerio
Type: Gene Ontology causal activity model
Gene products: lum

Activities:
1. activity of lum [PMID 33691248]
   is causally upstream of or within camera-type eye morphogenesis [PMID 33691248]